V/A-type ATPase, prokaryotes
KEGG module M00159
Class: Pathway modules > Energy metabolism > ATP synthesis

Reaction steps:
1) ADP + Orthophosphate => ATP + H2O. ATP + H2O <=> ADP + Orthophosphate (R00086, EC 3.6.1.15, 3.6.1.5, 3.6.1.8).

Required orthologs, block by block:
1) complex of V/A-type H+/Na+-transporting ATPase subunit A (ATPVA, ntpA, K02117) + V/A-type H+/Na+-transporting ATPase subunit B (ATPVB, ntpB, K02118) + V/A-type H+/Na+-transporting ATPase subunit C (ATPVC, ntpC, K02119) + V/A-type H+/Na+-transporting ATPase subunit D (ATPVD, ntpD, K02120) + V/A-type H+/Na+-transporting ATPase subunit E (ATPVE, ntpE, K02121) + V/A-type H+/Na+-transporting ATPase subunit F (ATPVF, ntpF, K02122) + V/A-type H+/Na+-transporting ATPase subunit G/H (ATPVG, ahaH, K02107) + V/A-type H+/Na+-transporting ATPase subunit I (ATPVI, ntpI, K02123) + V/A-type H+/Na+-transporting ATPase subunit K (ATPVK, ntpK, K02124)

Logical definition:
K02117+K02118+K02119+K02120+K02121+K02122+K02107+K02123+K02124

Organisms with the complete set:
* 604 genomes: Archaea 320, Bacteria 284
* Including Thermosulfuriphilus ammonigenes, Sedimentisphaera cyanobacteriorum L21-RPul-D3, Sedimentisphaera salicampi, Limihaloglobus sulfuriphilus, Sediminispirochaeta smaragdinae, Sphaerochaeta globosa

Pathways:
* Oxidative phosphorylation (map00190)
* Metabolic pathways (map01100)

References:
* Takase K et al. Sequencing and characterization of the ntp gene cluster for vacuolar-type Na(+)-translocating ATPase of Enterococcus hirae. J Biol Chem 269:11037-44 (1994) PMID:8157629
* Pisa KY et al. A sodium ion-dependent A1AO ATP synthase from the hyperthermophilic archaeon Pyrococcus furiosus. FEBS J 274:3928-38 (2007) doi:10.1111/j.1742-4658.2007.05925.x
